Ca2+-calmodulin-associated signaling elements
A Signal Transduction Pathway Model Prototype I: From Agonist to Cellular Endpoint. Thomas J. Lukas. Biophys J. 2004 Sep;87(3):1406-1416. PMC1304549, F5

Ca2+-calmodulin-associated signaling elements. Shown are the details of the MLC phosphorylation/dephosphorylation module. The model and simulation system contain dynamic regulation of MLCK and MLCP activities through second messenger-mediated phosphorylation/dephosphorylation events. The effectors are shown in boxes and second messengers in circles.

Text mining of the figure suggests these Homo sapiens genes: PRKCH, PRKCE, MLC1, PRKCG, PRKCQ, PRKCB, PKN2, PRKCD, PRKCA, MAPK3, MAPK1, PRKCI, RHOD, PRKD3, KRIT1, PRKCZ
